Organism: Homo sapiens

Steps, following the curated links (steps without a link are placed after those that make their inputs):

Step 1: FAD attaches to SDHA
Flavin adenine dinucleotide (FAD) binds covalently and non-enzymatically to succinate dehydrogenase complex II (SDH) subunit A (SDHA). The exact mechanism is unclear but depends on the presence of succinate dehydrogenase assembly factor 2 (SDHAF2, SDA5). Fumarate enhances the process (Hao et al., 2009; Maklashina et al., 2022).
Inputs: SDHA + FAD
Outputs: FAD-SDHA
Compartment: mitochondrial matrix
Catalysed by: SDHA, FAD binding
Activators (+): FUMA (active unit: FAD-SDHA) | SDHAF2 (active unit: FAD-SDHA)
Where:
  FAD-SDHA: with 1'-(8alpha-FAD)-L-histidine at 99
  FUMA = fumarate(2-)
References, PMID: 36089066, 19628817
Leads to: step 2

Step 2: SDHAF4 binds to FAD-SDHA
Succinate dehydrogenase assembly factor 4 (SDHAF4) binds to flavinylated SDH complex subunit A (SDHA), stabilizing it before assembly into the SDH complex. The process has been shown in yeast and mice (Van Vranken et al., 2014; Wang et al., 2022).
Inputs: SDHAF4 + FAD-SDHA
Outputs: FAD-SDHA:SDHAF4
Compartment: mitochondrial matrix
Where:
  FAD-SDHA:SDHAF4 = complex of SDHAF4, FAD-SDHA
References, PMID: 24954416, 35037426
Leads to: step 4

Step 3: Transfer of Fe-S clusters to SDHB
After translation in cytosol and translocation to the mitochondrial inner membrane SDH subunits C and D (SDHC, SDHD), together with the heme b cofactor, bind to the assembled soluble SDHA:SDHB construct to form the fully functional SDH complex in the mitochondrial membrane. Although a full structure of the porcine complex exists (PDB 1ZOY) no details are known about the last steps of the assembly. However, successful assembly depends on the presence of both the SDHC heme b cofactor and the C-terminal tail of the SDHA subunit. (Lemarie & Grimm, 2009; Kim et al., 2012; reviewed in Van Vranken et al., 2014; Signes & Fernandez-Vizarra, 2018).
Inputs: SDHB + SDHAF1 + SDHAF3 + 2 ISCA1:ISCA2:4Fe-4S + FXN:NFS1:ISD11:ISCU:2Fe-2S Cluster
Outputs: FXN:ISD11:NFS1:ISCU + SDHB:2Fe-2S:3Fe-4S:4Fe-4S:SDHAF1:SDHAF3 + 2 ISCA1:ISCA2 + Fe2+
Compartment: mitochondrial matrix
Catalysed by: 2 Iron:FXN, iron chaperone activity
Where:
  ISCA1:ISCA2:4Fe-4S = complex of ISCA1:ISCA2, 4Fe-4S cluster
  ISCA1:ISCA2 = complex of ISCA1, ISCA2
  4Fe-4S cluster = tetra-mu3-sulfido-tetrairon
  FXN:NFS1:ISD11:ISCU:2Fe-2S Cluster = complex of 2 FXN(81-210), 2 LYRM4, 2 PXLP-K258-NFS1-1, 2 2Fe-2S cluster, 2 ISCU-1
  PXLP-K258-NFS1-1: with N6-pyridoxal phosphate-L-lysine at 258
  2Fe-2S cluster = di-mu-sulfido-diiron(0)
  FXN:ISD11:NFS1:ISCU = complex of 2 FXN(81-210), 2 LYRM4, 2 PXLP-K258-NFS1-1, 2 ISCU-1
  SDHB:2Fe-2S:3Fe-4S:4Fe-4S:SDHAF1:SDHAF3 = complex of SDHB, SDHAF1, SDHAF3, 2Fe-2S cluster, 4Fe-4S, 3Fe-4S
  2 Iron:FXN = complex of FXN(81-210), 2 Fe2+
References, PMID: 30030361, 26749241, 25488574, 28380382, 24954417
Follows, from another pathway: FXN:NFS1:ISD11:ISCU assembles 2Fe-2S iron-sulfur cluster; Formation of 4Fe-4S cluster on ISCA1:ISCA2
Leads to: step 4

Step 4: SDHA binds to SDHB
The matured SDH subunits A and B (SDHA, SDHB) bind, releasing the chaperone SDHAF4 (Na et al., 2014; reviewed in Van Vranken et al., 2014).
Inputs: FAD-SDHA:SDHAF4 + SDHB:2Fe-2S:3Fe-4S:4Fe-4S:SDHAF1:SDHAF3
Outputs: SDHAF4 + FAD-SDHA:SDHB:2Fe-2S:3Fe-4S:4Fe-4S:SDHFA1:SDHFA3
Compartment: mitochondrial matrix
Catalysed by: SDHAF4, protein folding chaperone
Where:
  FAD-SDHA:SDHB:2Fe-2S:3Fe-4S:4Fe-4S:SDHFA1:SDHFA3 = complex of FAD-SDHA, SDHB:2Fe-2S:3Fe-4S:4Fe-4S:SDHAF1:SDHAF3
References, PMID: 25488574, 24954417
Leads to: step 5

Step 5: SDHA:SDHB binds to SDHC:SDHD
After translation in cytosol and translocation to the mitochondrial inner membrane SDH subunits C and D (SDHC, SDHD), together with the heme b cofactor, bind to the assembled cytosolic SDHA:SDHB construct to form the fully functional SDH complex. Although a full structure of the porcine complex exists (PDB 1ZOY) no details are known about the last steps of the assembly. However, successful assembly depends on the presence of both the SDHC heme b cofactor and the C-terminal tail of the SDHA subunit. (Lemarie & Grimm, 2009; Kim et al., 2012; reviewed in Van Vranken et al., 2014; Signes & Fernandez-Vizarra, 2018).
Inputs: SDHC:SDHD:heme b [mitochondrial inner membrane] + FAD-SDHA:SDHB:2Fe-2S:3Fe-4S:4Fe-4S:SDHFA1:SDHFA3 [mitochondrial matrix]
Outputs: SDHAF1 [mitochondrial matrix] + SDHAF3 [mitochondrial matrix] + SDH complex [mitochondrial inner membrane]
Where:
  SDHC:SDHD:heme b = complex of HBUT, SDHD, heme b, SDHC
  HBUT = 4-hydroxybutyrate
  SDH complex = complex of SDHB:2Fe-2S:3Fe-4S:4Fe-4S, FAD-SDHA, SDHC:SDHD:heme b
  SDHB:2Fe-2S:3Fe-4S:4Fe-4S = complex of 3Fe-4S, 4Fe-4S, 2Fe-2S, SDHB
References, PMID: 30030361, 19332149, 25488574, 23043141
Leads on, in another pathway, to: Succinate + Q10 => Fumarate + Q10H2

Step 6: ROS,RNS oxidize ACO2:4Fe-4S
Mitochondrial aconitase (ACO2) acts as a redox sensor in the TCA cycle. The binding of reactive oxygen and nitrogen species (ROS, RNS) leads to the oxidation of ACO2's 4Fe-4S cluster with subsequent loss of a Fe2+ ion (Beinert et al., 1996). In particular, ACO2 is extremely sensitive to inactivation by the peroxide radical (Gardner & Fridovich, 1992). The enzyme is also an essential target of nitroxidative species (Tórtora et al., 2007).
Inputs: ACO2:4Fe-4S + ROS,RNS
Outputs: ACO2:3Fe-4S + Fe2+
Compartment: mitochondrial matrix
Catalysed by: ACO2:4Fe-4S, molecular sensor activity
Where:
  ACO2:4Fe-4S = complex of (4Fe-4S)(2+), ACO2
  (4Fe-4S)(2+) = tetra-mu3-sulfido-tetrairon(2+)
  ROS,RNS = any of NO2, O2.-, ONOO-, hydroxyl radical, H2O2, CO3.-, NO
  NO2 = nitrogen dioxide
  O2.- = superoxide
  ONOO- = peroxynitrite
  hydroxyl radical = hydroxyl
  CO3.- = (dioxido)oxidocarbonate(.1-)
  NO = nitric oxide
  ACO2:3Fe-4S = complex of (3Fe-4S)(1+), ACO2
  (3Fe-4S)(1+) = Fe3S4 iron-sulfur cluster
References, PMID: 11848830, 1315737, 17349934
Leads to: step 7

Step 7: Frataxin transfers Fe2+ to ACO2
Frataxin (FXN) is an iron chaperone that acts as a protein partner of ACO2 not only during Fe–S maturation but also during the repairing of inactivated [3Fe–4S]+-ACO2. It donates one Fe atom to reactivate ACO2 with a full [4Fe-4S](2+) cluster (Bulteau et al., 2004; Mansilla et al., 2023). Mutations in FXN can lead to Friedreich ataxia (FXAD, MIM:229300; see e.g. Cossee et al., 1999).
Inputs: ACO2:3Fe-4S + 2 Iron:FXN
Outputs: FXN(81-210) + ACO2:4Fe-4S + Fe2+
Compartment: mitochondrial matrix
Catalysed by: 2 Iron:FXN, iron chaperone activity
References, PMID: 36738801, 15247478, 9989622

Step 8: ACAT1 tetramer acetylates IDH2 dimer
All enzymes of the TCA cycle are highly acetylated at multiple lysine residues (reviewed in Zhao et al., 2010). The effects of this modification on enzyme activity are largely unknown. In the case of IDH2, however, acetylation by ACAT1 homotetramer at lysine 413 abolishes its activity (Chen et al., 2021), and thereby plays a major role in TCA cycle regulation.
Inputs: 2 Ac-CoA + IDH2 dimer
Outputs: AcK-IDH2 dimer + 2 CoA + 2 H+
Compartment: mitochondrial matrix
Catalysed by: ACAT1 tetramer, acetyltransferase activity (EC 2.3.1)
Where:
  Ac-CoA = acetyl-CoA(4-)
  IDH2 dimer = complex of 2 IDH2, 2 Mn2+
  AcK-IDH2 dimer = complex of 2 AcK-IDH2
  AcK-IDH2: with N6-acetyl-L-lysine at 413
  CoA = coenzyme A(4-)
  ACAT1 tetramer = complex of 4 ACAT1(35-427)
References, PMID: 20167786, 34289383
Leads to: step 9

Step 9: SIRT3 deacetylates AcK-IDH2 dimer
NAD-dependent protein deacetylase sirtuin-3 (SIRT-3) deacetylates lysine-413 residue of IDH2, restoring its enzymatic activity. Since IDH2 is the main producer of NADPH, SIRT3 has a direct effect on the antioxidant level in mitochondria (Lombard et al., 2007; Yu et al., 2012; Chen et al., 2021; reviewed in Gao & Shen, 2023).
Inputs: AcK-IDH2 dimer + 2 NAD
Outputs: IDH2 dimer + 2 2'-O-acetyl-ADP-ribose + 2 NAM
Compartment: mitochondrial matrix
Catalysed by: SIRT3(?-399):Zn2+, NAD-dependent protein lysine deacetylase activity (EC 2.3.1.286)
Where:
  2'-O-acetyl-ADP-ribose = 2''-O-acetyl-ADP-D-ribose(2-)
  NAM = nicotinamide
  SIRT3(?-399):Zn2+ = complex of SIRT3(?-399), Zn2+
References, PMID: 37237500, 17923681, 34289383, 22416140

Step 10: CSKMT methylates Citrate Synthase
(Citrate-synthase)-lysyl-methyltransferase (CSKMT, METTL12) transfers three methyl groups from S-adenosylmethionine (SAM) to lysine-395 of citrate synthase (CS). The modification is evolutionarily conserved and attenuates the activity of CS by about 30% in vitro. The trimethylated form is predominant in most cell lines tested. Oxaloacetate and S-adenosylhomocysteine inhibit methyltransferase activity (Malecki et al., 2017; Rhein et al., 2017; reviewed in Qi et al., 2023).
Inputs: Methylated(n) CS dimer + 2 S-adenosyl-L-methionine
Outputs: 2 S-adenosyl-L-homocysteine + Methylated(n+1) CS dimer + 2 H+
Compartment: mitochondrial matrix
Catalysed by: CSKMT, protein-lysine N-methyltransferase activity (EC 2.1.1)
Inhibited by: OA | S-adenosyl-L-homocysteine
Where:
  Methylated(n) CS dimer = any of CS dimer, N6,N6-dimethyl-K395-CS dimer, N6-methyl-K395-CS dimer
  CS dimer = complex of 2 CS
  N6,N6-dimethyl-K395-CS dimer = complex of 2 N6,N6-dimethyl-K395-CS
  N6,N6-dimethyl-K395-CS: with N6,N6-dimethyl-L-lysine at 395
  N6-methyl-K395-CS dimer = complex of 2 N6-methyl-K395-CS
  N6-methyl-K395-CS: with N6-methyl-L-lysine at 395
  S-adenosyl-L-methionine = S-adenosyl-L-methionine zwitterion
  S-adenosyl-L-homocysteine = S-adenosyl-L-homocysteine zwitterion
  Methylated(n+1) CS dimer = any of N6,N6,N6-trimethyl-K395-CS dimer, N6,N6-dimethyl-K395-CS dimer, N6-methyl-K395-CS dimer
  N6,N6,N6-trimethyl-K395-CS dimer = complex of 2 N6,N6,N6-trimethyl-K395-CS
  N6,N6,N6-trimethyl-K395-CS: with N6,N6,N6-trimethyl-L-lysine at 395
  OA = oxaloacetate(2-)
References, PMID: 28887308, 28391595, 37533128
Leads on, in another pathway, to: CS acetylates OA to citrate

Participating genes (20): ACAT1, ACO2, CS, CSKMT, FXN, IDH2, ISCA1, ISCA2, ISCU, LYRM4, NFS1, SDHA, SDHAF1, SDHAF2, SDHAF3, SDHAF4, SDHB, SDHC, SDHD, SIRT3

Pathway: Maturation of TCA enzymes and regulation of TCA cycle
Reactome R-HSA-9854311

Parent pathway: Citric acid cycle (TCA cycle)

(Citrate-synthase)-lysyl-methyltransferase (CSKMT, METTL12) transfers three methyl groups from S-adenosylmethionine (SAM) to lysine-395 of citrate synthase (CS). The expression of CSKMT is low or absent in many normal organ tissues, but the trimethylated form is predominant in most cell lines tested. The modification is evolutionarily conserved, with contradicting reports on the activity of modified CS, while the effect on the whole CS/ACO2 metabolon was not investigated. Oxalocetate inhibits methyltransferase activity (Malecki et al., 2017; Rhein et al., 2017; reviewed in Qi et al., 2023).
References, PMID: 36581208